# C6a-C8y:O6a+*-*+N4x:C2b+O6a-C8x+O5x; N1a-N4x:*-C8y:C5a-C8y
KEGG reaction class RC03557 (atom-type changes at the reaction centre, the different atoms and the matched atoms)

Substrate-product pairs:
  Uracil / Ureidoacrylate

Reactions:
  Uracil + Reduced FMN + Oxygen + NADH <=> Ureidoacrylate + H2O + FMN + NAD+ + H+ (R12544)
  Uracil + FMN-N5-peroxide <=> Ureidoacrylate + FMN-N5-oxide (R12545)
